BNIP3L
Organism: Homo sapiens
Identifier: O60238
Protein name: BCL2/adenovirus E1B 19 kDa protein-interacting protein 3-like

Regulation collected from pathway and interaction resources:
1. FOXO3 (Forkhead box protein O3) activates BNIP3L [SPIKE; PMID 16166289]
2. MYC (Myc proto-oncogene protein) inhibits BNIP3L [SPIKE; PMID 17093053]
3. SP1 (Transcription factor Sp1) activates BNIP3L [SPIKE; PMID 16291751]
4. STEAP3 (Metalloreductase STEAP3) activates BNIP3L [Cui2007, HPRD, Lit-BM-17, Wang; PMID 12606722]
5. TP53 (Cellular tumor antigen p53) activates BNIP3L [Cui2007, SPIKE, Wang; PMID 18431400]
6. ULK1 (Serine/threonine-protein kinase ULK1) activates BNIP3L [KEGG, REACH; PMID 34654847]
7. Signalling regulators without a cited paper, each activates BNIP3L: CREBBP, EP300 [Wang]; EGR2, HIF1A [Cui2007, Wang]
8. HIF1A (Hypoxia-inducible factor 1-alpha) induces transcription of BNIP3L [ARACNe-GTEx, DoRothEA-A, GEREDB, HOCOMOCO, HTRIdb, KEGG, PAZAR, DoRothEA confidence A; PMID 19828020, 20864819]
9. TP53 (Cellular tumor antigen p53) induces transcription of BNIP3L [DoRothEA-reviews, GEREDB, KEGG, DoRothEA confidence A; PMID 15607964, 18431400]
10. AR (Androgen receptor) regulates transcription of BNIP3L [HTRIdb; PMID 20610535]
11. ARNT+HIF1A complex induces transcription of BNIP3L [SIGNOR; PMID 27692180]
12. FOXO3 (Forkhead box protein O3) induces transcription of BNIP3L [ARACNe-GTEx, TFactS, TFe, DoRothEA confidence A; PMID 12351634]
13. hsa-miR-137-3p targets the mRNA of BNIP3L [ncRDeathDB; PMID 24573672]
14. hsa-miR-221 targets the mRNA of BNIP3L [miRTarBase, miRecords; PMID 20018759]
15. hsa-miR-30d-3p targets the mRNA of BNIP3L [ncRDeathDB; PMID 23274497]
16. hsa-miR-30d-5p targets the mRNA of BNIP3L [miRTarBase, ncRDeathDB; PMID 23274497]
17. Phosphorylation at Ser35 by ULK1 [PhosphoSite, REACH; PMID 34654847]
18. Binding partners, no direction known: BNIP3 [HINT, HPRD, InnateDB, IntAct, Lit-BM-17, SPIKE; PMID 10381623, 30217970, 33961781, 16189514, 25416956, 19060904, 21516116, 27107012, 32296183, 26186194]; BNIP3L [HINT, HPRD, IntAct, Lit-BM-17; PMID 10381623, 16189514, 21516116, 25416956, 27107012]; CITED2 [KEGG]; CLEC7A [HuRI, InnateDB, IntAct; PMID 25416956, 21516116]; DOK5 [HPRD, SPIKE; PMID 16189514]; EWSR1 [HPRD, SPIKE; PMID 16189514, 16713569]; LDLRAD1 [InnateDB, IntAct; PMID 25416956, 31515488]; MEIS2 [KEGG]; RINT1 [HPRD, SPIKE; PMID 16169070, 17145710]; SETD2 [KEGG]; SMCO4 [HuRI, IntAct; PMID 21516116, 25416956, 32296183]; SP1 [KEGG]; TMEM11 [HPRD, HuRI, InnateDB, IntAct, SPIKE; PMID 16189514, 25416956, 27107012, 32296183]

Intercellular roles and location: intracellular, transmembrane